Reaction: an electron-transfer quinol (MNXM162252) + betaine aldehyde (MNXM457) = an electron-transfer quinone (MNXM2824) + choline (MNXM90)
Mass and charge balanced.
Compounds:
- an electron-transfer quinol (MNXM162252; metacycM:ETR-Quinols), C6H2O2*4, charge 0, SMILES [*]C1=C([*])C(O)=C([*])C([*])=C1O
- betaine aldehyde (MNXM457; chebi:15710), C5H12NO, charge 1, SMILES C[N+](C)(C)CC=O
- an electron-transfer quinone (MNXM2824; metacycM:ETR-Quinones), C6O2*4, charge 0, SMILES [*]C1=C([*])C(=O)C([*])=C([*])C1=O
- choline (MNXM90; chebi:15354), C5H14NO, charge 1, SMILES C[N+](C)(C)CCO

The same reaction in each source database:
- MetaCyc: an electron-transfer quinone + choline => an electron-transfer quinol + betaine aldehyde
- ModelSEED: Choline + ETR-Quinones = Betaine aldehyde + ETR-Quinols

Names: choline dehydrogenase
EC numbers: 1.1.99.1 (choline dehydrogenase)
Source identifiers: MetaCyc RXN0-7230, ModelSEED rxn44464
MetaNetX MNXR123404
